Curated chemical-gene interactions, Comparative Toxicogenomics Database
Organism: Aedes aegypti

Interactions in context:
- [the compound co-treated with Permethrin] results in increased expression of ABCA3 mRNA (PMID 22406618)
- [the compound co-treated with Permethrin] results in decreased expression of AHR mRNA (PMID 22406618)
- [the compound co-treated with Permethrin] results in increased expression of ATP2B3 mRNA (PMID 22406618)
- [the compound co-treated with Permethrin] results in decreased expression of CDC42 mRNA (PMID 22406618)
- [the compound co-treated with Permethrin] results in increased expression of CDC42 mRNA (PMID 22406618)
- [the compound co-treated with Permethrin] results in increased expression of CHMP2A mRNA (PMID 22406618)
- [the compound co-treated with Permethrin] results in decreased expression of CRZ mRNA (PMID 22406618)
- [the compound co-treated with Permethrin] results in decreased expression of CYB561 mRNA (PMID 22406618)
- [the compound co-treated with Permethrin] results in increased expression of DCTN6 mRNA (PMID 22406618)
- [the compound co-treated with Permethrin] results in increased expression of ERCC1 mRNA (PMID 22406618)
- [the compound co-treated with Permethrin] results in decreased expression of GANAB mRNA (PMID 22406618)
- [the compound co-treated with Permethrin] results in decreased expression of GATA4 mRNA (PMID 22406618)
- [the compound co-treated with Permethrin] results in decreased expression of GCAT mRNA (PMID 22406618)
- [the compound co-treated with Permethrin] results in increased expression of GSTD4 mRNA (PMID 22406618)
- [the compound co-treated with Permethrin] results in increased expression of GSTE5 mRNA (PMID 22406618)
- [the compound co-treated with Permethrin] results in increased expression of GSTE6 mRNA (PMID 22406618)
- [the compound co-treated with Permethrin] results in decreased expression of ITPA mRNA (PMID 22406618)
- [the compound co-treated with Permethrin] results in decreased expression of MAP2K2 mRNA (PMID 22406618)
- [the compound co-treated with Permethrin] results in decreased expression of MED30 mRNA (PMID 22406618)
- [the compound co-treated with Permethrin] results in increased expression of MPI mRNA (PMID 22406618)
- [the compound co-treated with Permethrin] results in decreased expression of MRPL17 mRNA (PMID 22406618)
- [the compound co-treated with Permethrin] results in increased expression of MRPL28 mRNA (PMID 22406618)
- [the compound co-treated with Permethrin] results in increased expression of MRPL55 mRNA (PMID 22406618)
- [the compound co-treated with Permethrin] results in increased expression of MRPS18A mRNA (PMID 22406618)
- [the compound co-treated with Permethrin] results in decreased expression of MRPS18B mRNA (PMID 22406618)
- [the compound co-treated with Permethrin] results in increased expression of NOL10 mRNA (PMID 22406618)
- [the compound co-treated with Permethrin] results in increased expression of NPC2 mRNA (PMID 22406618)
- [the compound co-treated with Permethrin] results in increased expression of NUDC mRNA (PMID 22406618)
- [the compound co-treated with Permethrin] results in decreased expression of OFD1 mRNA (PMID 22406618)
- [the compound co-treated with Permethrin] results in decreased expression of PRPF8 mRNA (PMID 22406618)
- [the compound co-treated with Permethrin] results in increased expression of RAB32 mRNA (PMID 22406618)
- [the compound co-treated with Permethrin] results in decreased expression of RAB6 mRNA (PMID 22406618)
- [the compound co-treated with Permethrin] results in decreased expression of RNF5 mRNA (PMID 22406618)
- [the compound co-treated with Permethrin] results in decreased expression of RPL32 mRNA (PMID 22406618)
- [the compound co-treated with Permethrin] results in decreased expression of RPLP2 mRNA (PMID 22406618)
- [the compound co-treated with Permethrin] results in decreased expression of RPS6 mRNA (PMID 22406618)
- [the compound co-treated with Permethrin] results in increased expression of SCPEP1 mRNA (PMID 22406618)
- [the compound co-treated with Permethrin] results in decreased expression of SKP2 mRNA (PMID 22406618)
- [the compound co-treated with Permethrin] results in increased expression of TCERG1 mRNA (PMID 22406618)
- [the compound co-treated with Permethrin] results in increased expression of TMLHE mRNA (PMID 22406618)
- [the compound co-treated with Permethrin] results in decreased expression of TPI mRNA (PMID 22406618)
- [the compound co-treated with Permethrin] results in decreased expression of TRAPPC6B mRNA (PMID 22406618)

Compound: fluoranthene (MeSH C007738)
